Pathway figure: Advances in Fungal Phenaloenones—Natural Metabolites with Great Promise: Biosynthesis, Bioactivities, and an In Silico Evaluation of Their Potential as Human Glucose Transporter 1 Inhibitors
Paper: Advances in Fungal Phenaloenones—Natural Metabolites with Great Promise: Biosynthesis, Bioactivities, and an In Silico Evaluation of Their Potential as Human Glucose Transporter 1 Inhibitors. Sabrin R. M. Ibrahim, et al. Molecules. 2022 Oct;27(20):6797. PMC9608606, S5

Caption: Biosynthetic pathway of compounds 116–118 [,].
